MNXR176949: RXN-7261.c

Reaction: acetate + methylguanidine = creatinine + H2O
Not balanced or not checked.

The same reaction in each source database:
- ModelSEED rxn24276 (RXN-7261.c): H2O + 2 H+ + Creatinine = Acetate + Methylguanidine
